A biochemical reaction

Equation:
Violaxanthin + 2 Ascorbate <=> Zeaxanthin + 2 Dehydroascorbate + 2 H2O

Compounds:
- H2O (C00001, H2O)
- Ascorbate (C00072, C6H8O6)
- Dehydroascorbate (C05422, C6H6O6)
- Zeaxanthin (C06098, C40H56O2)
- Violaxanthin (C08614, C40H56O4)

Substrate-product pairs:
- Ascorbate / Dehydroascorbate (RC00092)
- Zeaxanthin / Violaxanthin (RC03037)

The reaction described above: violaxanthin:ascorbate oxidoreductase
KEGG reaction R10055

Enzymes:
- violaxanthin de-epoxidase (EC 1.23.5.1)

Orthologs:
- violaxanthin de-epoxidase (VDE, NPQ1, K09839): Arabidopsis NPQ1

Comment:
- two-step reaction (see R07178+R07179)

Cross-references:
- RHEA: 32374
